Aoc1, amine oxidase, copper containing 1 (Rattus norvegicus)
============================================================

Lipid-related gene in the LIPID MAPS Proteome Database (LMP012721). Gene ID 65029. UniProt Q498N2.

Synonyms: Abp; Abp1;
Alternate names: amiloride-sensitive amine oxidase [copper-containing]; DAO; histaminase; diamine oxidase; amiloride-binding protein 1; amiloride-sensitive amine oxidase; amine oxidase copper domain-containing protein 1; amiloride binding protein 1 (amine oxidase, copper-containing);
Map Location: 4q24
Summary: binds amiloride and some of its derivatives; may form an epithelial-specific Na+ channel [RGD, Feb 2006]
Ptm: Topaquinone (TPQ) is generated by copper-dependent autoxidation of a specific tyrosyl residue
Similarity: Belongs to the copper/topaquinone oxidase family
KEGG pathways: Arginine and proline metabolism; Histidine metabolism; Tryptophan metabolism
GO function: copper ion binding (IEA); primary amine oxidase activity (IEA); quinone binding (IEA)
GO process: amine metabolic process (IEA)
Domains: Cu_amine_oxidase; Cu_amine_oxidase_C; Cu_amine_oxidase_N-reg; Cu_amine_oxidase_N2; Cu_amine_oxidase_N2/3; Cu_amine_oxidase_N3